Type: protein
Organism: Homo sapiens

Curated causal relations that act on it:
PRKACA (cAMP-dependent protein kinase catalytic subunit alpha) up-regulates the activity of [this protein] by phosphorylation at Ser58 (QERRKSKsGAGKGKL).
  Evidence (PMID 10854908; in vitro): The specificity of antibody G534 was examined using recombinant full-length rat ARPP-21 phosphorylated by PKA. Radiolabeled ARPP-21 from a reaction containing [γ32P]ATP correlated with the detection of phospho-Ser55-ARPP-21 by immunoblotting (Fig. 1A, left and middle panels).

Regulated entity: ARPP21
Identifier: Q9UBL0
Protein name: cAMP-regulated phosphoprotein 21